ZFAT-AS1 (Homo sapiens): relations recorded in Comparative Toxicogenomics Database

ZFAT-AS1 is affected by aflatoxin B1 [PMID 27153756]; cisplatin [PMID 27392435].